A KEGG ortholog group

[Pathways]
- Transcriptional misregulation in cancer (map05202)

[Diseases]
- Extraskeletal myxoid chondrosarcoma (H00053)

[Functional classification]
- KEGG Orthology (KO) > Brite Hierarchies > Protein families: genetic information processing > Transcription factors
- KEGG Orthology (KO) > Brite Hierarchies > Protein families: signaling and cellular processes > Nuclear receptors
- Transcription factors > Eukaryotic type > Zinc finger > Cys4 nerve growth factor IB-like
- Nuclear receptors > 4. Nerve growth factor IB like > 4A. Nerve growth factor IB like receptor

The ortholog described above: nuclear receptor subfamily 4 group A member 3
KEGG ortholog K08559
Symbol: NR4A3, NOR1

[Genes in model organisms]
- Homo sapiens (human): NR4A3
- Mus musculus (house mouse): Nr4a3
- Rattus norvegicus (rat): Nr4a3
- Danio rerio (zebrafish): nr4a3

[References]
- Hisaoka M and Hashimoto H. Extraskeletal myxoid chondrosarcoma: updated clinicopathological and molecular genetic characteristics. Pathol Int 55:453-63 (2005) doi:10.1111/j.1440-1827.2005.01853.x
- Hedvat CV and Irving SG. The isolation and characterization of MINOR, a novel mitogen-inducible nuclear orphan receptor. Mol Endocrinol 9:1692-700 (1995) PMID:8614405
